NDUFC2: pathway-derived functional interactions
Reactome functional interaction network. Organism: Homo sapiens.

- NDUFC2 is acted on by [activation] COQ10A, COQ10B, DMAC1, DMAC2, LYRM2, NDUFAF8, PYURF.
- NDUFC2 is functionally linked, without direction, to [same complex, shared input] ACAD9, COA1, ECSIT, MT-ND1, MT-ND2, MT-ND3, MT-ND4, MT-ND5, MT-ND6, NDUFA12, NDUFA9, NDUFAF1, NDUFAF2, NDUFAF3, NDUFAF4, NDUFAF5, NDUFAF6, NDUFAF7, NDUFB6, NDUFS1, NDUFS2, NDUFS3, NDUFS4, NDUFS5, NDUFS6, NDUFS7, NDUFS8, NDUFV1, NDUFV2, NDUFV3, TIMMDC1, TMEM126B, TMEM186.
- NDUFC2 is functionally linked, without direction, to [same complex] NDUFA1, NDUFA10, NDUFA11, NDUFA13, NDUFA2, NDUFA3, NDUFA5, NDUFA6, NDUFA7, NDUFA8, NDUFAB1, NDUFB1, NDUFB10, NDUFB11, NDUFB2, NDUFB3, NDUFB4, NDUFB5, NDUFB7, NDUFB8, NDUFB9, NDUFC1.